Pmepa1 (MGI:MGI:1929600)
Organism: Mus musculus
Type: Gene Ontology causal activity model

Annotated activities:
- Pmepa1 has protein binding [PMID 11042109]